EPO receptor signaling
Danio rerio pathway, WikiPathways WP1336
This pathway was inferred from Homo sapiens pathway WP581(r22574)] with a 77% conversion rate.
Classified as: erythropoietin signaling pathway

The erythropoietin receptor is a 66 kDa peptide and is a member of the cytokine receptor family. The receptor is tyrosine phosphorylated upon binding by erythropoietin and associates with and activates the tyrosine kinase, JAK2, which activates different intracellular pathways including: Ras/MAP kinase, phosphatidylinositol 3-kinase and STAT transcription factors. The stimulated erythropoietin receptor appears to have a role in erythroid cell survival. Defects in the erythropoietin receptor may produce erythroleukemia and familial erythrocytosis. Source: Wikipedia

This pathway is based on ScienceSlides.

How the pathway is wired (the order is not curated; it follows the arrows of the diagram):
1. EPO (epoa) -> epor
2. ptpru (ptprub) -| jak2b
3. jak2b -> P; P (2xstat1a complex)
4. P (grb2 (grb2b):raf1 (raf1a):SOS1:IRS2:jak2b:LOC559281 (irs1):rasa1 (rasa1a) complex) -> map2k1
5. P -> P; P (STAT5B:STAT5A complex)
6. socs1 (socs1a):cish (cisha) complex -| jak2b
7. P -> P; P (2xstat3 complex)

Members (24): epor, jak2b, src, pik3cg, grb2b, epoa, shc1, pdk1, stat1a, mapk3, map2k1, map2k2b, LOC792354, mapk1, socs1a, stat5b, cisha, stat5a, stat3, ptprub, raf1a, sos1, irs1, rasa1a

References:
- Zhu Y et al. (1994) The molecular physiology of erythropoietin and the erythropoietin receptor. Curr Opin Hematol. PMID 9371269
- Lacombe C et al. (1999) The molecular biology of erythropoietin. Nephrol Dial Transplant. PMID 10334664